Gucy1a1-Gucy1b2 complex
Organism: Rattus norvegicus
Source: CORUM 5.0

Subunits:
- Gucy1a1
- Gucy1b2